deoxyhypusine monooxygenase
KEGG ortholog K06072
Symbol: DOHH
EC: 1.14.99.29

Diseases
* Neurodevelopmental disorder with microcephaly (H02461)

Functional classification
* KEGG Orthology (KO) > Not Included in Pathway or Brite > Unclassified: metabolism > Enzymes with EC numbers
* Enzymes > 1. Oxidoreductases > 1.14  Acting on paired donors, with incorporation or reduction of molecular oxygen > 1.14.99  Miscellaneous > 1.14.99.29  deoxyhypusine monooxygenase

Genes in model organisms
* Homo sapiens (human): DOHH
* Mus musculus (house mouse): Dohh
* Drosophila melanogaster (fruit fly): nero
* Caenorhabditis elegans (nematode): dohh-1
* Saccharomyces cerevisiae (budding yeast): LIA1
* Arabidopsis thaliana (thale cress): AT3G58180
* Rattus norvegicus (rat): Dohh
* Danio rerio (zebrafish): dohh
* Schizosaccharomyces pombe (fission yeast): mmd1
* Oryza sativa japonica (Japanese rice): DOHH-A, DOHH-B

Cross-references
* COG: COG1413
* GO: 0019135

References
* Huang JK et al. Molecular cloning and functional expression of bovine deoxyhypusine hydroxylase cDNA and homologs. Protein Expr Purif 54:126-33 (2007) doi:10.1016/j.pep.2007.02.009
